Type: complex
Organism: Homo sapiens

Targets:
- [this complex] up-regulates Phospholipid_translocation (phenotype) (indirect). PMID 30509129

Regulator: ATP8A2-CDC50A P4-ATPase complex
Identifier: SIGNOR-C671
Members: ATP8A2, TMEM30A